Protein: Rbck1 (RANBP2-type and C3HC4-type zinc finger containing 1)
Organism: Rattus norvegicus
Source: PhosphoSitePlus regulatory sites
Protein type: EC 6.3.2.-; Ligase; UBIQUITIN LIGASE; Ubiquitin conjugating system; Ubiquitin ligase
UniProt: Q62921

Modified sites with a known effect (2):
- T161 phosphorylation: DLGFKDLtLQPRGPL | function: protein stabilization | note: inhibits self-ubiquitination of RBCK1 in vitro | PMID 18303026
- T207 phosphorylation: CTFINKPtRPGCEMC | function: protein stabilization | note: inhibits self-ubiquitination of RBCK1 in vitro | PMID 18303026
